MSL1 (male-specific lethal 1 homolog (Drosophila))
Signalling relations curated in SPIKE. Organism: Homo sapiens.

- Upstream: ATR regulates (effect not stated) MSL1 by phosphorylation. Stokes et al (Comb Lab) [Stokes 2007, PMID 18077418]